Reaction: N1-Glutathionylspermidine-methylglyoxal hemithioacetal <-> S-Lactoylglutathionylspermidine (SABIO-RK)

Homo sapiens: lactoylglutathione lyase (EC 4.4.1.5).
  N1-Glutathionylspermidine-methylglyoxal hemithioacetal => S-Lactoylglutathionylspermidine; rate law Michaelis-Menten; recombinant; pH 7, 27 °C; kcat 83 ± 4 s^-1, Km(N1-Glutathionylspermidine-methylglyoxal hemithioacetal) 0.000148 ± 9e-06 M, concentration(unknown compound) 0 to 2e-07 M, kcat/Km(N1-Glutathionylspermidine-methylglyoxal hemithioacetal) 6e+05 M^-1 s^-1
  N1-Glutathionylspermidine-methylglyoxal hemithioacetal => S-Lactoylglutathionylspermidine; rate law Competitive inhibition; recombinant; pH 7, 27 °C; Km(N1-Glutathionylspermidine-methylglyoxal hemithioacetal) 0.000148 ± 9e-06 M, concentration(N1-Glutathionylspermidine-methylglyoxal hemithioacetal) 7.4e-05 to 0.00037 M, Ki(S-2,4-Dinitrophenylglutathionylspermidine) 0.000915 ± 0.000141 M, concentration(unknown compound) 0 to 2e-07 M, kcat 83 ± 4 s^-1, concentration(S-2,4-Dinitrophenylglutathionylspermidine) 0 to 0.0005 M
Homo sapiens: lactoylglutathione lyase (EC 4.4.1.5), GLO1 (Q04760). Source: Specificity of the trypanothione-dependent Leishmania major glyoxalase I: structure and biochemical comparison with the human enzyme (PMID 16430697).
  N1-Glutathionylspermidine-methylglyoxal hemithioacetal => S-Lactoylglutathionylspermidine; tissue liver; inhibited by S-4-Bromobenzylglutathionylspermidine; rate law Competitive inhibition; recombinant; pH 7, 27 °C; concentration(unknown compound) 0 to 2e-07 M, concentration(S-4-Bromobenzylglutathionylspermidine) 0 to 0.0005 M, concentration(N1-Glutathionylspermidine-methylglyoxal hemithioacetal) 7.4e-05 to 0.00037 M, Ki(S-4-Bromobenzylglutathionylspermidine) 1.26e-05 ± 1e-06 M, kcat 83 ± 4 s^-1, Km(N1-Glutathionylspermidine-methylglyoxal hemithioacetal) 0.000148 ± 9e-06 M
Leishmania major: lactoylglutathione lyase (EC 4.4.1.5).
  N1-Glutathionylspermidine-methylglyoxal hemithioacetal => S-Lactoylglutathionylspermidine; rate law Michaelis-Menten; recombinant; pH 7, 27 °C; kcat 1590 ± 60 s^-1, concentration(unknown compound) 0 to 2e-07 M, kcat/Km(N1-Glutathionylspermidine-methylglyoxal hemithioacetal) 2.5e+07 M^-1 s^-1, Km(N1-Glutathionylspermidine-methylglyoxal hemithioacetal) 6.4e-05 ± 5e-06 M
  N1-Glutathionylspermidine-methylglyoxal hemithioacetal => S-Lactoylglutathionylspermidine; rate law Competitive inhibition; recombinant; pH 7, 27 °C; concentration(unknown compound) 0 to 2e-07 M, Km(N1-Glutathionylspermidine-methylglyoxal hemithioacetal) 6.4e-05 ± 5e-06 M, concentration(S-2,4-Dinitrophenylglutathionylspermidine) 0 to 0.0005 M, kcat 1590 ± 60 s^-1, concentration(N1-Glutathionylspermidine-methylglyoxal hemithioacetal) 3.2e-05 to 0.00016 M, Ki(S-2,4-Dinitrophenylglutathionylspermidine) 0.000669 ± 5.7e-05 M
  N1-Glutathionylspermidine-methylglyoxal hemithioacetal => S-Lactoylglutathionylspermidine; rate law Competitive inhibition; recombinant; pH 7, 27 °C; concentration(unknown compound) 0 to 2e-07 M, kcat 1590 ± 60 s^-1, concentration(S-4-Bromobenzylglutathionylspermidine) 0 to 0.0005 M, concentration(N1-Glutathionylspermidine-methylglyoxal hemithioacetal) 3.2e-05 to 0.00016 M, Km(N1-Glutathionylspermidine-methylglyoxal hemithioacetal) 6.4e-05 ± 5e-06 M, Ki(S-4-Bromobenzylglutathionylspermidine) 5.36e-07 ± 4e-08 M
Trypanosoma cruzi: lactoylglutathione lyase (EC 4.4.1.5).
  N1-Glutathionylspermidine-methylglyoxal hemithioacetal => S-Lactoylglutathionylspermidine; recombinant; pH 7, 27 °C; kcat/Km(N1-Glutathionylspermidine-methylglyoxal hemithioacetal) 2e+07 M^-1 s^-1, kcat 161 ± 12 s^-1, Km(N1-Glutathionylspermidine-methylglyoxal hemithioacetal) 8e-06 ± 4e-07 M